EC 7.6.2.15: ABC-type thiamine transporter (BRENDA)

Protein:
- Escherichia coli, Escherichia coli KG33, Treponema denticola, Treponema denticola ATCC 35405, Salmonella enterica subsp. enterica serovar Typhimurium, Candidatus Liberibacter asiaticus [Hollenbach 2002, Bian 2011, Webb 1998, Li 2012]

Natural substrates and products:
- ATP + H2O + thiamine diphosphate-[thiamine-binding protein ThiB][side 1] -> ADP + phosphate + thiamine diphosphate[side 2] + [thiamine-binding protein ThiB][side 1]; Treponema denticola, Treponema denticola ATCC 35405 [Bian 2011]
- ATP + H2O + thiamine diphosphate-[thiamine-binding protein][side 1] -> ADP + phosphate + thiamine diphosphate[side 2] + [thiamine-binding protein][side 1]; Salmonella enterica subsp. enterica serovar Typhimurium [Webb 1998]
- ATP + H2O + thiamine-[thiamine-binding protein][side 1] -> ADP + phosphate + thiamine[side 2] + [thiamine-binding protein][side 1]; Escherichia coli, Escherichia coli KG33, Salmonella enterica subsp. enterica serovar Typhimurium, Candidatus Liberibacter asiaticus [Hollenbach 2002, Webb 1998, Li 2012]

Substrates and products:
- ATP + H2O + (thiazole-2-)thiamine-[thiamine-binding protein][side 1] -> ADP + phosphate + (thiazole-2-)thiamine[side 2] + [thiamine-binding protein][side 1]; Escherichia coli, Escherichia coli KG33 [Hollenbach 2002]

Inhibitors (-):
- N-ethylmaleimide (noncompetitive inhibition); Escherichia coli [Hollenbach 2002]

Ki:
- 0.8 mM for N-ethylmaleimide (at 37°C, pH not specified in the publication); Escherichia coli [Hollenbach 2002]

KM:
- 0.0000152 mM for (thiazole-2-)thiamine-[thiamine-binding protein][side 1] (at 37°C, pH not specified in the publication); Escherichia coli [Hollenbach 2002]

Function:
- malfunction (the TDE0143 deletion mutant has a decreased ability to transport exogenous thiamine diphosphate, and the mutant fails to grow when exogenous thiamine diphosphate is insufficient); Treponema denticola [Bian 2011]
- metabolism (the enzyme is required for the transport of thiamine and thiamine diphosphate into the cell); Salmonella enterica subsp. enterica serovar Typhimurium [Webb 1998]
- metabolism (the enzyme is required for the uptake of exogenous thiamine diphosphate); Treponema denticola [Bian 2011]

Expression:
- down-regulated (the expression level of the enzyme is negatively regulated by high concentrations of exogenous thiamine diphosphate); Treponema denticola [Bian 2011]

Names used:
- CLIBASIA_02230 (locus name); Candidatus Liberibacter asiaticus [Li 2012]
- tbpABC (operon name); Treponema denticola [Bian 2011]
- Thi; Candidatus Liberibacter asiaticus [Li 2012]
- thiamine pyrophosphate ABC transporter (the enzyme consists of a thiamine diphosphate-binding protein (TDE0143), a transmembrane permease (TDE0144), and a cytosolic ATPase (TDE0145)); Treponema denticola [Bian 2011]
- thiamine transporter; Candidatus Liberibacter asiaticus [Li 2012]
- thiamine transporting ATPase; Escherichia coli, Salmonella enterica subsp. enterica serovar Typhimurium [Hollenbach 2002, Webb 1998]
- thiBPQ; Escherichia coli [Hollenbach 2002]
- thiBPQ (operon name); Salmonella enterica subsp. enterica serovar Typhimurium [Webb 1998]
- TPP ABC transporter; Treponema denticola [Bian 2011]

References:
[Hollenbach 2002] Hollenbach, A.; Dickson, K.; Washabaugh, M. Thiamin transport in Escherichia coli The mechanism of inhibition by the sulfhydryl-specific modifier N-ethylmaleimide (2002), Biochim. Biophys. Acta, 1564, 421-428 .
[Bian 2011] Bian, J.; Shen, H.; Tu, Y.; Yu, A.; Li, C. The riboswitch regulates a thiamine pyrophosphate ABC transporter of the oral spirochete Treponema denticola (2011), J. Bacteriol., 193, 3912-3922 .
[Webb 1998] Webb, E.; Claas, K.; Downs, D. thiBPQ encodes an ABC transporter required for transport of thiamine and thiamine pyrophosphate in Salmonella typhimurium (1998), J. Biol. Chem., 273, 8946-8950 .
[Li 2012] Li, W.; Cong, Q.; Pei, J.; Kinch, L.; Grishin, N. The ABC transporters in Candidatus Liberibacter asiaticus (2012), Proteins, 80, 2614-2628 .